# H4C6
Organism: Homo sapiens
Identifier: P62805
Protein name: Histone H4

Regulation collected from pathway and interaction resources:
1. EP300 (Histone acetyltransferase p300) activates H4C6 [BioGRID, HINT, SPIKE; PMID 11689053, 16332960, 10607594, 11163245, 11689448, 11691934, 11830591, 11884585, 11983172, 12237408, 12499368, 14585496, 14612423, 14752096, 15136563, 15308690, 15611041, 15834423, 15951563, 16096645, 16109717, 16287840, 16415179, 16717280, 17982102, 18397880, 18418072, 20368990, 22100137, 23587423, 23934153, 25728767, 26625199, 28844863, 30902546, 35754730, 37460559, 8945521, 19423655]
2. KAT2B (Histone acetyltransferase KAT2B) activates H4C6 [HINT, SPIKE; PMID 10891493, 10958685, 11163245, 11818576, 11830591, 14752096, 15611041, 16415179, 18663001, 31753913, 32238831, 32966758, 8684459, 9880483]
3. KAT5 (Histone acetyltransferase KAT5) activates (majority of sources) or inhibits H4C6 [BioGRID, HINT, HPRD, IntAct, SIGNOR, SPIKE; PMID 16844118, 28837777, 15005629, 16287840, 19783983, 20351180, 21668587, 22100137, 24525235, 25865756, 32238831, 10096020, 32814053, 12776177]
4. KMT5A (N-lysine methyltransferase KMT5A) activates (majority of sources) or inhibits H4C6 [BioGRID, HINT, IntAct, Lit-BM-17, SPIKE; PMID 12121615, 15933070, 15964846, 18512960, 15933069, 18418072, 19088188, 21983900, 27994746, 33574035, 33710666, 18022353, 18166648]
5. ASF1A (Histone chaperone ASF1A) activates H4C6 [HINT, HPRD, HuRI, IntAct, SPIKE; PMID 10759893, 15664198, 20393127, 23075851, 26167883, 26186914, 33961781, 34819355, 25416956, 32296183, 11985607]
6. PAK2 (Serine/threonine-protein kinase PAK 2) acts on H4C6 [PhosphoSite, REACH, Sparser, dbPTM, iPTMnet; PMID 21724829, 21763476, 24459726, 25424540, 26885753, 28007610, 16807684, 17081983, 18669648, 19007248, 19690332]
7. PRMT5 (Protein arginine N-methyltransferase 5) inhibits H4C6 [BioGRID, HINT, IntAct, SPIKE; PMID 29227283, 14559996, 15485929, 15670829, 18404153, 20951943, 23071334, 25713080, 26912361, 35046516, 19234465]
8. KMT5B (Histone-lysine N-methyltransferase KMT5B) inhibits (majority of sources) or activates H4C6 [HINT, SIGNOR, SPIKE; PMID 15145825, 31255706, 38052811, 24396869, 15550243, 15765097, 18022353, 19218832]
9. ASF1B (Histone chaperone ASF1B) activates H4C6 [HINT, HPRD, SPIKE; PMID 12842904, 23075851, 26167883, 33961781, 35489058, 35870648, 11985607]
10. HAT1 (Histone acetyltransferase type B catalytic subunit) inhibits H4C6 [DIP, HINT, IntAct, Lit-BM-17, SIGNOR; PMID 22615379, 22228774, 9427644, 19862764, 11585814, 28143904]
11. KAT7 (Histone acetyltransferase KAT7) activates H4C6 [BioGRID, HINT, SPIKE; PMID 19393168, 20129055, 15963510, 26625199, 29382722, 18022353]
12. KAT8 (Histone acetyltransferase KAT8) activates H4C6 [HINT, SPIKE; PMID 16227571, 23415232, 15923642, 16024812, 19056256, 20479123]
13. BRD2 (Bromodomain-containing protein 2) acts on H4C6 [HINT, HPRD, Lit-BM-17, PhosphoPoint; PMID 14731392, 17148447, 19766566, 20709061, 37731000]
14. HDAC1 (Histone deacetylase 1) activates H4C6 [HINT, IntAct, SPIKE, Wang; PMID 10220385, 14578449, 21983900, 24722339, 26496610]
15. HDAC2 (Histone deacetylase 2) inhibits (majority of sources) or activates H4C6 [HINT, SPIKE, Wang; PMID 12626569, 24722339, 35271311, 18675384]
16. PARP1 (Poly [ADP-ribose] polymerase 1) activates H4C6 [HINT, SPIKE; PMID 19470756, 20525793, 35271311, 1429884]
17. HDAC3 (Histone deacetylase 3) inhibits (majority of sources) or activates H4C6 [HINT, SPIKE, Wang; PMID 15832170, 24722339, 17694085]
18. KMT5C (Histone-lysine N-methyltransferase KMT5C) activates (majority of sources) or inhibits H4C6 [SIGNOR, SPIKE; PMID 24396869, 15550243, 19218832]
19. NCOA3 (Nuclear receptor coactivator 3) activates H4C6 [HINT, SPIKE; PMID 11163245, 14747462, 18022353]
20. ACTA1+ACTL6A+ALKBH3+BRD2+BRD8+DMAP1+EP400+EPC1+ING3+KAT5+MORF4L1+MRGBP+RUVBL1+RUVBL2+TRRAP+VPS72+YEATS4 complex activates H4C6 [SPIKE; PMID 14966270, 16904321]
21. CSNK2A1+CSNK2B complex inhibits H4C6 [SPIKE; PMID 15823538, 16135807]
22. ERCC6 (Chimeric ERCC6-PGBD3 protein) activates H4C6 [Lit-BM-17, SPIKE; PMID 11003660, 16772382]
23. ERCC6 (DNA excision repair protein ERCC-6) activates H4C6 [Lit-BM-17, SPIKE; PMID 11003660, 16772382]
24. MAP3K1 (Mitogen-activated protein kinase kinase kinase 1) acts on H4C6 [PhosphoPoint, SPIKE; PMID 14743216, 17145710]
25. MAP3K3 (Mitogen-activated protein kinase kinase kinase 3) acts on H4C6 [PhosphoPoint, SPIKE; PMID 14743216, 17145710]
26. MAP3K7 (Mitogen-activated protein kinase kinase kinase 7) acts on H4C6 [PhosphoPoint, SPIKE; PMID 14743216, 17145710]
27. ACTB+ACTL6A+ACTR5+ACTR8+INO80+INO80B+INO80C+INO80D+INO80E+MCRS1+NFRKB+RUVBL1+RUVBL2+TFPT+UCHL5+YY1 complex activates H4C6 [SPIKE; PMID 19424290]
28. ACTB+ACTL6A+BRD8+DMAP1+EP400+EPC1+EPC2+ING3+KAT5+MBTD1+MEAF6+MORF4L1+MORF4L2+MRGBP+RUVBL1+RUVBL2+TRRAP+VPS72+YEATS4 complex inhibits H4C6 [SIGNOR; PMID 14966270]
29. ACTL6A+ACTL6B+ARID1A+ARID1B+ARID2+PBRM1+SMARCA2+SMARCA4+SMARCB1+SMARCC1+SMARCC2+SMARCD1+SMARCD2+SMARCD3+SMARCE1 complex activates H4C6 [SPIKE; PMID 17291544]
30. BARD1+BRCA1 complex activates H4C6 [SIGNOR; PMID 12485996]
31. BRDT (Bromodomain testis-specific protein) acts on H4C6 [HPRD, PhosphoPoint; PMID 12861021]
32. CHAF1A+CHAF1B+RBBP4 complex activates H4C6 [SPIKE; PMID 20112283]
33. CUL4A+DDB1+DDB2+RBX1 complex activates H4C6 [SPIKE; PMID 16678110]
34. DTX3L (E3 ubiquitin-protein ligase DTX3L) activates (majority of sources) or inhibits H4C6 [SIGNOR, SPIKE; PMID 19818714]
35. HCFC1+KANSL1+KANSL2+KANSL3+KAT8+MCRS1+OGT+PHF20+WDR5 complex inhibits H4C6 [SIGNOR; PMID 20018852]
36. HDAC4 (Histone deacetylase 4) activates H4C6 [SPIKE, Wang; PMID 10220385]
37. HDAC6 (Protein deacetylase HDAC6) activates H4C6 [SPIKE, Wang; PMID 10220385]
38. HDAC8 (Histone deacetylase 8) activates H4C6 [HPRD, Wang; PMID 10926844]
39. HINFP (Histone H4 transcription factor) activates H4C6 [SPIKE; PMID 17974976]
40. KAT8+MSL1+MSL2+MSL3 complex inhibits H4C6 [SIGNOR; PMID 16227571]
41. MAML1 (Mastermind-like protein 1) inhibits H4C6 [SIGNOR; PMID 17300219]
42. NCOA1 (Nuclear receptor coactivator 1) activates H4C6 [SPIKE; PMID 18022353]
43. NCOA2 (Nuclear receptor coactivator 2) activates H4C6 [SPIKE; PMID 18022353]
44. PADI4 (Protein-arginine deiminase type-4) inhibits H4C6 [SPIKE; PMID 15345777]
45. PAK1 (Serine/threonine-protein kinase PAK 1) acts on H4C6 [HPRD, PhosphoPoint; PMID 15864311]
46. PHPT1 (14 kDa phosphohistidine phosphatase) acts on H4C6 [DEPOD; PMID 21679093]
47. RPS6KA5 (Ribosomal protein S6 kinase alpha-5) acts on H4C6 [HPRD, PhosphoPoint; PMID 15010469]
48. SLBP (Histone RNA hairpin-binding protein) activates H4C6 [SIGNOR; PMID 19155325]
49. TNK2 (Activated CDC42 kinase 1) acts on H4C6 [PhosphoSite; PMID 28609657]
50. UFL1 (E3 UFM1-protein ligase 1) activates H4C6 [SIGNOR; PMID 30886146]
51. Signalling regulators without a cited paper, each acts on H4C6: ATM [SPIKE]; TRPM6 [PhosphoSite]
52. Signalling regulators without a cited paper, each activates H4C6: HDAC10, HDAC11, HDAC5, HDAC7, HDAC9 [Wang]
53. Signalling regulators without a cited paper, each inhibits H4C6: SIRT1 [Wang]
54. E2F4 (Transcription factor E2F4) induces transcription of H4C6 [ENCODE-proximal, HTRI, HTRIdb, PAZAR, DoRothEA confidence D; PMID 11799066, 17531812]
55. MYC (Myc proto-oncogene protein) induces transcription of H4C6 [HTRI, HTRIdb, RegNetwork, TRED, DoRothEA confidence A; PMID 12695333, 12747840]
56. AR (Androgen receptor) regulates transcription of H4C6 [HTRIdb; PMID 20610535]
57. ATF1 (Cyclic AMP-dependent transcription factor ATF-1) induces transcription of H4C6 [HTRI, HTRIdb, DoRothEA confidence D; PMID 7779811]
58. CUX1 (Homeobox protein cut-like 1) represses transcription of H4C6 [Pavlidis2021; PMID 12891711]
59. CUX1 (Protein CASP) represses transcription of H4C6 [Pavlidis2021; PMID 12891711]
60. E2F1 (Transcription factor E2F1) induces transcription of H4C6 [HTRI, HTRIdb, PAZAR, ReMap, RegNetwork, TRED, DoRothEA confidence A; PMID 12629508]
61. ERG (Transcriptional regulator ERG) induces transcription of H4C6 [TRRUST, DoRothEA confidence D; PMID 23185447]
62. FOXP3 (Forkhead box protein P3) regulates transcription of H4C6 [HTRIdb; PMID 20554955]
63. SP1 (Transcription factor Sp1) induces transcription of H4C6 [ENCODE-distal, ENCODE-proximal, HTRI, HTRIdb, TRRUST, DoRothEA confidence A; PMID 7779811]
64. hsa-miR-125b targets the mRNA of H4C6 [miRecords; PMID 18056640]
65. hsa-miR-9-3p targets the mRNA of H4C6 [ncRDeathDB; PMID 20519629]
66. Phosphorylation at Ser2 by TRPM6 [PhosphoSite]
67. Acetylation at Lys9 by KANSL1 [SIGNOR; PMID 20018852]; KANSL3 [SIGNOR; PMID 20018852]; OGT [SIGNOR; PMID 20018852]; HCFC1 [SIGNOR; PMID 20018852]; KANSL2 [SIGNOR; PMID 20018852]; PHF20 [SIGNOR; PMID 20018852]; WDR5 [SIGNOR; PMID 20018852]; KAT8 [SIGNOR; PMID 20018852]; MCRS1 [SIGNOR; PMID 20018852]
68. Acetylation at Lys13 by HAT1 [SIGNOR; PMID 28143904]
69. Acetylation at Lys17 by KANSL1 [SIGNOR; PMID 16227571, 20018852]; KANSL3 [SIGNOR; PMID 16227571, 20018852]; OGT [SIGNOR; PMID 16227571, 20018852]; HCFC1 [SIGNOR; PMID 16227571, 20018852]; KANSL2 [SIGNOR; PMID 16227571, 20018852]; PHF20 [SIGNOR; PMID 16227571, 20018852]; WDR5 [SIGNOR; PMID 16227571, 20018852]; KAT8 [SIGNOR; PMID 16227571, 20018852]; MCRS1 [SIGNOR; PMID 16227571, 20018852]; MSL3 [SIGNOR; PMID 16227571]; MSL1 [SIGNOR; PMID 16227571]; MSL2 [SIGNOR; PMID 16227571]
70. Acetylation at Lys21 by KAT5 [SIGNOR; PMID 12776177]
71. Methylation at Lys21 by KMT5C [SIGNOR; PMID 24396869]; KMT5B [SIGNOR; PMID 24396869]
72. Ubiquitination at Lys32 by UFL1 [SIGNOR; PMID 30886146]
73. Phosphorylation at Ser48 by PAK2 [PhosphoSite, REACH, Sparser, dbPTM; PMID 21724829, 21763476, 24459726, 25424540, 26885753, 28007610, 16807684, 17081983, 18669648, 19007248, 19690332]
74. Phosphorylation at Tyr89 by TNK2 [PhosphoSite]
75. Monoubiquitination at Lys92 by DTX3L [SIGNOR; PMID 19818714]
76. Binding partners, no direction known: BPTF [IntAct, Lit-BM-17; PMID 21596426]; BRD7 [HPRD, InnateDB, SPIKE; PMID 12489984]; BRPF1 [HINT, Lit-BM-17; PMID 25281266]; CBX5 [HINT, IntAct; PMID 11336697, 18404153, 30021884]; CENPA [DIP, HINT, HPRD, IntAct; PMID 20739937, 26167883, 21478274, 21743476, 25408271, 29269420, 29280735, 31127102, 31353180, 31475439, 31711756, 33574035, 35420891, 35422519, 15282608]; COPRS [Lit-BM-17, SPIKE; PMID 18404153]; CREBBP [DIP, HINT, IntAct; PMID 24361270, 10097092, 11163245, 12566391, 12665567, 14720327, 15005629, 18400184, 28680062, 32238831, 37460559]; DAXX [HINT, Lit-BM-17, SPIKE; PMID 12140263, 23075851, 23142979, 27581705, 33961781, 19862764, 21724829, 25416818, 17145710]; H2AC20 [HINT, Wang; PMID 14578449, 22467210, 32911482, 37327775, 38267599, 8598932]; H2AC4 [HINT, IntAct; PMID 15951514, 20498094, 21636898, 21743476, 21812398, 24251097, 24699735, 25408271, 26188507, 26446621, 26573481, 26607036, 26694698, 26779285, 26837048, 27016736, 27358293, 27419055, 28139742, 28374988, 28408607, 28534629, 29146919, 29269420, 29643506, 30053102, 30287617, 30392928, 30718488, 30733384, 31127102, 31142837, 31478581, 31588924, 31711756, 31722422, 31848352, 31886770, 32327602, 32350470, 32374876, 32912999, 32958761, 33051594, 33141820, 33238161, 33432055, 33463726, 33574035, 33580188, 33590100, 33961781, 34321665, 34354236, 34919819, 35581345, 35739357, 35754730, 35981082, 36104563, 36435862, 36714865, 37120012, 37407816, 37460559, 37633270, 37718728, 37757444, 37981206, 38052811, 38177667, 38191828, 38242129, 38495982, 38509361, 38598631, 30021884]; H2AX [HINT, IntAct, SPIKE; PMID 20000738, 20224553, 31848352, 33961781, 30021884]; H2AZ1 [BioGRID, HINT; PMID 22493515, 24311584, 27358293, 30053102, 31186139, 35271311, 38052811]; H2BC21 [HINT, Wang; PMID 14578449, 33073403, 33463726, 35271311, 36991118, 37327775, 38267599, 38478295]; H3-3B [HINT, IntAct; PMID 21636898, 23075851, 23142979, 24183680, 25408271, 26167883, 27338793, 27358293, 27581705, 28374988, 30287617, 30733384, 31519882, 32911480, 33857403, 35489058, 35870648, 35981082, 37120012, 37757444, 37981206]; H3-4 [DIP, HINT, IntAct; PMID 20498094, 30021884]; H3C13 [DIP, HINT, IntAct, Wang; PMID 26167883, 21636898, 26694698, 29643509, 32350470, 32911481, 32911482, 32913000, 33589814, 35390161, 35581345, 35739357, 36104361, 36490333, 36610392, 36797403, 37718728, 38177667, 38418882, 30021884]; H3C3 [DIP, HINT, IntAct; PMID 20498094, 20739937, 14578449, 15951514, 18571423, 19498464, 21812398, 22828868, 24251097, 24311584, 24699735, 26186914, 26188507, 26446621, 26573481, 26607036, 26837048, 26966247, 27358293, 27419055, 27992841, 28139742, 28408607, 28534629, 29146919, 29643506, 30053102, 30392928, 31142837, 31186139, 31478581, 31588924, 31711756, 31775157, 31793981, 31848352, 31886770, 32327602, 32374876, 32912999, 32958761, 33051594, 33073403, 33141820, 33238161, 33432055, 33574035, 33580188, 33590100, 34321665, 34354236, 34782608, 34819355, 34919819, 35739357, 35754730, 36104563, 36166692, 36322721, 36435862, 36496390, 36714865, 36991118, 37120012, 37327775, 37384673, 37407816, 37460559, 37616371, 37624885, 37633270, 37718728, 37823591, 38052811, 38191828, 38242129, 38267599, 38331872, 38478295, 38495982, 38509361, 38519511, 38598631, 8598932, 25416956]; HJURP [HINT, Lit-BM-17; PMID 19410544, 20080577, 21478274]; KDM4A [DOMINO, HINT, IntAct, Lit-BM-17, SPIKE; PMID 16415788, 18084306, 22373579, 27337104]; L3MBTL1 [DOMINO, HINT, HPRD, IntAct, Lit-BM-17, SPIKE; PMID 16415788, 17540172, 18026117]; MCM2 [HINT, IntAct, SPIKE; PMID 19862764, 26167883, 26186914, 27338793, 33857403, 38478295]; NAA40 [DIP, HINT; PMID 25619998]; NSD1 [BioGRID, HINT, Lit-BM-17; PMID 21806967, 24412544, 25494638]; PHF20 [DOMINO, IntAct, Lit-BM-17, SPIKE; PMID 16415788]; PHF20L1 [DOMINO, Lit-BM-17, SPIKE; PMID 16415788]; PRMT1 [BioGRID, HINT, HPRD, IntAct; PMID 11387442, 15911693, 12704081, 17043108, 17264152, 17426288, 21085121, 22498736, 24726341, 34728620, 15345777]; RAD51B [HPRD, SPIKE; PMID 14595808]; RBBP4 [BioGRID, HINT, HPRD; PMID 8858152, 24920672, 37616371, 12628926]; RBBP7 [DIP, HINT, IntAct, Lit-BM-17; PMID 18571423, 19862764, 20953179, 9427644]; SMARCA5 [HPRD, SPIKE; PMID 16917504]
77. Binding partners, no direction known: TAF1 [HINT, Lit-BM-17, SPIKE; PMID 14731392, 20393127, 26365797, 16713569]; TBL1XR1 [HINT, HPRD; PMID 12628926, 15601853]

Intercellular roles and location: ecm, extracellular, intracellular